SPMIP1 (Homo sapiens): relations recorded in Comparative Toxicogenomics Database

SPMIP1 is affected by acrylamide [PMID 32763439]; aflatoxin B1 [PMID 30157460]; aristolochic acid A [PMID 33212167]; iron dichloride [PMID 35984750]; methylisothiazolinone [PMID 31629900].